Candidate Homo sapiens genes, from OCR of the figure and alias matching: TRPV1, PIK3C3, PIK3R4, AKT1, AKT2, AKT3, MTOR, PIK3CA, PIK3CB, PIK3CD, PIK3CG, PIK3R3, PIK3R5, PIK3R6, PIK3R1, PIK3R2

Caption: Alkaloids targeting autophagy in thyroid cancer. Autophagy, literally “self-digestion”, is essential for cell homeostasis. It suppresses tumor cell growth by degrading damaged mitochondria and proteins or inducing cell death. Aloperine, Berberine and Halofunginone promote autophagy via inhibition of and PI3K/AKT/mTOR signaling pathway leading to tumoral cell death. Capsaicin promotes the degradation of OCT4a, a cell stemness regulator
Paper: Promising Role of Alkaloids in the Prevention and Treatment of Thyroid Cancer and Autoimmune Thyroid Disease: A Comprehensive Review of the Current Evidence. Giulia Di Dalmazi, et al. Int J Mol Sci. 2024 May;25(10). PMC11121374, F3
Pathway figure: Alkaloids targeting autophagy in thyroid cancer
